Curated chemical-gene interactions, Comparative Toxicogenomics Database
Organism: Mus musculus

Interactions in context:
- [methoxyamine results in decreased activity of APEX1 protein] which results in increased susceptibility to the compound (PMID 21357694)
- POLB results in decreased susceptibility to the compound (PMID 21357694)
- UNG results in decreased susceptibility to the compound (PMID 21357694)

Compound: transplatin (MeSH C034697)
